TBC1D1: pathway-derived functional interactions
Reactome functional interaction network. Organism: Homo sapiens.

TBC1D1 acts on [activation] RAB10, RAB13, RAB14, RAB8A.
TBC1D1 is acted on by [catalysis] PRKAA2, PRKAB1, PRKAB2, PRKAG1, PRKAG2, PRKAG3.
TBC1D1 is functionally linked, without direction, to [same complex, shared input] SFN, YWHAB, YWHAE, YWHAG, YWHAH, YWHAQ, YWHAZ.
TBC1D1 is functionally linked, without direction, to [same reaction] LNPEP, TBC1D4.